Curated chemical-gene interactions, Comparative Toxicogenomics Database
Organism: Homo sapiens

The compound results in decreased expression of mRNA:
- CDKN1A, SGK1 (PMID 29110037)

The compound results in increased expression of mRNA:
- CHKA (PMID 29110037)

Compound: methyl carbamate (MeSH C036868)
